Organism: Arabidopsis thaliana
Source: PlantGSEA

Genes (13):
- GRF10 (general regulatory factor 10)
- GRF9
- GRF2 (general regulatory factor 2)
- GRF13 (general regulatory factor 13)
- GRF8 (general regulatory factor 8)
- GF14 PHI (GF14 protein phi chain)
- GRF11 (general regulatory factor 11)
- GRF5
- GRF6
- GRF12 (general regulatory factor 12)
- GRF7 (growth-regulating factor 7)
- GRF1 (general regulatory factor 1)
- GRF3 (general regulatory factor 3)

Gene list: 14-3-3_PROTEINS
14-3-3 proteins
Collection: other
